furostanol-26-alcohol (cpd34591) in ModelSEED biochemistry

formula C27H44O4, charge 0, mass 432.642; SMILES CC(CO)CCC1(O)O[C@H]2CC3[C@@H]4CC=C5C[C@@H](O)CC[C@]5(C)[C@H]4CC[C@]3(C)C2[C@@H]1C; InChIKey HHNBHWPLXYYKCZ-VVDGRPBXSA-N

MetaCyc CPD-18646

Formed in:
- Acceptor + 16alpha,22,26-trihydroxycholesterol <=> Donor-H2 + furostanol-26-alcohol (rxn60525)
Consumed in:
- O2 + Reduced flavin + furostanol-26-alcohol <=> 2 H2O + H+ + Flavin + furostanol-26-aldehyde (rxn59749)